MNXR161354: Phospholipid: diacylglycerol acyltransferase (16:1(9Z)/20:5(5Z,8Z,11Z,14Z,17Z)/16:0)

Reaction: 1,2-Diacyl-sn-glycerol(16:1(9Z)/20:5(5Z,8Z,11Z,14Z,17Z)) + Phosphatidylethanolamine(18:2(9Z,12Z)/16:0) = 1-18:2(9Z,12Z)-2-lysophosphatidylethanolamine + Triacylglycerol (16:1(9Z)/20:5(5Z,8Z,11Z,14Z,17Z)/16:0)
Not balanced or not checked.
Compounds:
- 1,2-Diacyl-sn-glycerol(16:1(9Z)/20:5(5Z,8Z,11Z,14Z,17Z)) (MNXM1091529; biggM:12dgr1619Z205n3)
- Phosphatidylethanolamine(18:2(9Z,12Z)/16:0) (MNXM1093889; biggM:pe182n6160)
- 1-18:2(9Z,12Z)-2-lysophosphatidylethanolamine (MNXM1091656; biggM:1agpe182)
- Triacylglycerol (16:1(9Z)/20:5(5Z,8Z,11Z,14Z,17Z)/16:0) (MNXM1094202; biggM:tag1619Z205n3160)

The same reaction in each source database:
- BiGG PLDAGAT_HDE_EPA_PALM_PE_16_c (Phospholipid: diacylglycerol acyltransferase (16:1(9Z)/20:5(5Z,8Z,11Z,14Z,17Z)/16:0)): 1-18:2(9Z,12Z)-2-lysophosphatidylethanolamine + Triacylglycerol (16:1(9Z)/20:5(5Z,8Z,11Z,14Z,17Z)/16:0) = 1,2-Diacyl-sn-glycerol(16:1(9Z)/20:5(5Z,8Z,11Z,14Z,17Z)) + Phosphatidylethanolamine(18:2(9Z,12Z)/16:0)
